# PerR regulon

Organism: Lactococcus lactis subsp. lactis Il1403
Source: RegPrecise 3
Regulator type: Transcription factor
Regulation mode: repressor
Size: 1 genes in 1 operons
Method: comparative genomics reconstruction; positions are relative to the first gene's start codon

Regulated operons:
Operon perR
  Sites: TTAGAATCATTCTAA at -113 (score 5.8); TTAGAATGATTCTAA at -90 (score 5.9)
  perR (L105533): Peroxide stress response transcriptional regulator PerR, Fur family

Biological process: Iron homeostasis; Manganese homeostasis; Oxidative stress response
Effector: Iron ion, (Fe2+); Manganese ion, (Mn2+); Hydrogen peroxide
Regulator family: FUR
Regulator locus tag: L0092
Regulog: PerR - Streptococcaceae
